MNXR105999: Major Facilitator(MFS)

Reaction: (S)-lactate [side 1] + pyruvate [side 2] = (S)-lactate [side 2] + pyruvate [side 1]
Mass and charge balanced. Transport between compartments.
Compounds:
- (S)-lactate (MNXM1371363; chebi:16651), C3H5O3, charge -1, SMILES C[C@H](O)C(=O)[O-]
- pyruvate (MNXM23; chebi:15361), C3H3O3, charge -1, SMILES CC(=O)C(=O)[O-]
EC numbers: 2.A.1.13.1

The same reaction in each source database:
- BiGG r2097 (Major Facilitator(MFS)): Pyruvate [cytosol] + L-Lactate [extracellular] = L-Lactate [cytosol] + Pyruvate [extracellular]
- VMH r2097: L-lactate [cytosol] + Pyruvate [extracellular] => Pyruvate [cytosol] + L-lactate [extracellular]
